Cartoon illustrating a novel signaling pathway for the coordinated regulation of Rho and Rac signaling in epithelial invasion
The focal adhesion-associated proteins DOCK5 and GIT2 comprise a rheostat in control of epithelial invasion. S R Frank, et al. Oncogene. 2017 Mar 30;36(13):1816-1828. PMC5366285, F9

Cartoon illustrating a novel signaling pathway for the coordinated regulation of Rho and Rac signaling in epithelial invasion. In this pathway, Rho-dependent activation of ROCK targets GIT2 to FAs, where GIT2 suppresses the activity of a Crk-p130Cas-DOCK5 signaling pathway required for activation of Rac and mammary epithelial cell invasion. The Crk-p130Cas-DOCK5 signaling pathway has non-redundant and essential role in epithelial invasion and metastasis, underscoring the need for tight regulation of this pathway by GIT2 in non-transformed cells.

Automatic matches of the figure's words to Homo sapiens gene names (unchecked): RHO, CRK, DOCK5, GIT2
Automatic matches of the figure's words to Mus musculus gene names (unchecked): Rho, Crk, Dock5, Git2
